# IscR regulon

Organism: Clostridium bartlettii DSM 16795
Source: RegPrecise 3
Regulator type: Transcription factor
Regulation mode: repressor
Size: 4 genes in 1 operons
Method: comparative genomics reconstruction; positions are relative to the first gene's start codon

Regulated operons:
Operon iscR-iscS-iscU-trmU
  Sites: TTAATTCTGACTAAAATAGTCAAAATTAA at -113 (score 6.6); TTAATGTTGACAAAAACACTCAAGTATAA at -88 (score 5.7)
  iscR (CLOBAR_02189): Iron-sulfur cluster assembly transcription factor IscR
  iscS (CLOBAR_02188): Cysteine desulfurase (EC 2.8.1.7)
  iscU (CLOBAR_02187): Iron-sulfur cluster assembly scaffold protein IscU/NifU-like
  trmU (CLOBAR_02186): tRNA (5-methylaminomethyl-2-thiouridylate)-methyltransferase (EC 2.1.1.61)

Biological process: Iron-sulfur cluster biogenesis
Effector: Iron-sulfur cluster redox state
Regulator family: Rrf2
Regulator locus tag: CLOBAR_02189
Regulog: IscR - Clostridia-2
